Organism: Homo sapiens
Source: CollecTRI
Content: signed transcription factor to target gene interactions collected from curated and text-mined resources

Repressed targets (1):
- SNAI1 (snail family transcriptional repressor 1): GOA; PMID 32042337

Transcription factor: ZNF750 (zinc finger protein 750)
